5alpha-pregnan-17alpha-3,20-dione-17-ol (cpd46441) in ModelSEED biochemistry

formula C21H32O3, charge 0, mass 332.482; SMILES CC(=O)[C@@]1(O)CC[C@H]2[C@@H]3CC[C@H]4CC(=O)CC[C@]4(C)[C@H]3CC[C@@]21C; InChIKey UUOHXXXJRQGPLC-JJFNZWTKSA-N

MetaCyc CPD-23955

Formed in:
- O2 + 5alpha-Pregnane-3,20-dione + Reduced flavin <=> H2O + H+ + Flavin + 5alpha-pregnan-17alpha-3,20-dione-17-ol (rxn58141)
- NAD-P-OR-NOP + 17-hydroxybrexanolone <=> H+ + NADH-P-OR-NOP + 5alpha-pregnan-17alpha-3,20-dione-17-ol (rxn60215)
Consumed in:
- NADP + 5alpha-pregnan-17alpha-3,20-dione-17-ol <=> NADPH + H+ + 17alpha-Hydroxyprogesterone (rxn60527)